Pathway figure: Optimal Management of Autoimmune Lymphoproliferative Syndrome in Children
Paper: Optimal Management of Autoimmune Lymphoproliferative Syndrome in Children. L. A. George, et al. Paediatr Drugs. ;18(4):261-272. PMC9677085, F1

Caption: Fas apoptotic pathway.Fas apoptotic pathway. Normally, as part of the downregulation of the immune response, activated B and T lymphocytes upregulate FAS and activated T lymphocytes upregulate FAS-ligand. These lymphocytes interact and trigger the caspase cascade, leading to proteolysis, DNA degradation, and apoptosis. This FAS-mediated pathway is part of the extrinsic apoptotic pathway. In contrast, mitochondrial-induced apoptosis after cellular stress is part of the intrinsic apoptotic pathway. Patients with ALPS have a defect in the FAS apoptotic pathway, leading to abnormal lymphocyte survival.Reproduced with permission © Sue Seif.
